Left side:
- butanal: CHEBI:15743; formula C4H8O, charge 0; SMILES CCCC=O
- hydrogen cyanide: CHEBI:18407; formula CHN, charge 0; SMILES C#N
Right side:
- (2S)-2-hydroxypentanenitrile: CHEBI:197363; formula C5H9NO, charge 0; SMILES CCC[C@H](O)C#N
Reaction SMILES (left to right): [H]C(=O)CCC.C#N>>CCC[C@H](O)C#N
Status: approved, chemically balanced.

Enzymes curated in Swiss-Prot (1 proteins, 1 organisms):
- Hevea brasiliensis (Para rubber tree) (Siphonia brasiliensis): HNL, (S)-hydroxynitrile lyase (P52704; experimental)

These participants make up RHEA:77523: butanal + hydrogen cyanide = (2S)-2-hydroxypentanenitrile
Gene Ontology function: GO:0052891 aliphatic (S)-hydroxynitrile lyase activity
Comment: Published in: Klempier N., Griengl H. Aliphatic (S)-cyanohydrins by enzyme catalyzed synthesis. Tetrahedron Lett. 34:4769-4772 (1993) DOI=10.1016/S0040-4039(00)74084-6
Specific form of: a monosubstituted aliphatic (S)-hydroxynitrile = an aldehyde + hydrogen cyanide (RHEA:56588)
